SynGO synapse annotation of Stxbp1
Organism: Mus musculus
Type: Gene Ontology causal activity model
Rationale: Using GFP knock-in mice, the authors show that munc18-1 accumulates in boutons/nerve terminals and collocalizes with the vesicle cluster. In FRAP experiments, most of the protein was found to be in the mobile fraction (60%).. Experimental description: Cells: "Generation of Munc18-1-Venus knockin mice" Knockin: " a genomic sequence 5' of, and including, exon 20 of the munc18-1 gene from 129/Sv embryonic stem (ES) cell DNA, was subcloned using PCR into pGEM-T Easy (Promega)," Annotation against mouse is correct!
Gene products: Stxbp1

Annotated activities:
1. activity of Stxbp1 [cell-based assay, confocal microscopy, knockout, microscopy: PMID 24590174]
   occurs in: presynaptic cytosol (part of hippocampal formation) [PMID 24590174]